Regulog: yybP-ykoY - Streptococcaceae
Species: Streptococcaceae
Database: RegPrecise 3
Regulator family: RF00080
Regulator type: RNA regulatory element
Genomes: Streptococcus pyogenes M1 GAS (1 genes); Streptococcus pneumoniae TIGR4 (1 genes); Streptococcus agalactiae 2603V/R (1 genes); Streptococcus mutans UA159 (1 genes); Streptococcus uberis 0140J (1 genes); Lactococcus lactis subsp. cremoris SK11 (1 genes); Lactococcus lactis subsp. lactis Il1403 (1 genes); Streptococcus thermophilus CNRZ1066 (1 genes); Streptococcus mitis B6 (1 genes); Streptococcus sanguinis SK36 (1 genes); Streptococcus suis 05ZYH33 (2 genes); Streptococcus gordonii str. Challis substr. CH1 (1 genes); Streptococcus dysgalactiae subsp. equisimilis GGS_124 (1 genes); Streptococcus equi subsp. zooepidemicus MGCS10565 (1 genes); Streptococcus gallolyticus UCN34 (1 genes)

Regulated gene orthologs, most conserved first:
- atcL (Calcium-transporting ATPase (EC 3.6.3.8)): 15 of 15 genomes (SPy0623, SP_1551, SAG0514, SMU.723, SUB0614, LACR_1501, L2866, str1150, smi_1543, SSA_0866, SSU05_1419, SGO_1619, SDEG_0641, Sez_1314, GALLO_1503)
